Subunit: ABCA3
Organism: Homo sapiens

Complexes listed under this subunit:
1. HT_SC_Cluster319: AHCY, ABCA3 [Compleat]
2. HT_DM_Cluster553: ABCA8, FKBP8, ABCA9, ABCA6, ABCA10, ABCA5, ABCA3 [Compleat; PMID 22036573]